Automatic matches of the figure's words to Homo sapiens gene names (unchecked): TNF, B3GNT2, NFKB1, PIK3CA, PIK3CB, PIK3CD, PIK3CG, PIK3R3, PIK3R4, PIK3R5, PIK3R6, PIK3R1, PIK3R2, AKT1, AKT2, AKT3, FLVCR1, WNT1, WNT2, WNT2B, WNT3, WNT3A, WNT4, WNT6, WNT7A, WNT7B, WNT8A, WNT8B, WNT9A, WNT9B, WNT10A, WNT10B, WNT11, WNT16, WNT5A, WNT5B, CTSA, CTSB, CTSC, CTSD, CTSE, CTSF, CTSG, CTSH, CTSK, CTSL, CTSO, CTSS, CTSV, CTSW, CTSZ

Caption: The interplay between resveratrol and PI3K signaling pathway in multiple human neoplasms. Resveratrol, a natural compound found in grapes, inhibits the PI3K/AKT signaling pathway in cancer cells and provides multiple protective effects across various organs—it acts as a cardiovascular protector in the heart, prevents Alzheimer’s in the brain, inhibits oral cancer cells in the mouth, prevents liver cancer by reducing inflammatory markers in the liver, enhances UVB-induced cell death in the skin, modulates hormone signaling to prevent prostate cancer in sexual organs, reduces oxidative damage in the stomach, induces colorectal cancer cell death in the intestine, prevents ROS-related cancer in the kidneys, decreases inflammation and oxidative stress in the lungs, and blocks estrogen toxicity to help prevent breast cancer
Paper: Modulation of the PI3K/Akt signaling pathway by resveratrol in cancer: molecular mechanisms and therapeutic opportunity. Neda Hedayati, et al. Discov Oncol. 2025 Dec;16(NA). PMC12052642, F4
Pathway figure: Interplay between resveratrol and PI3K signaling pathway in multiple human neoplasms
